Pathway figure: Monophosphoryl lipid A pretreatment suppresses sepsis- and LPS-induced proinflammatory cytokine production in the medullary thick ascending limb
Paper: Monophosphoryl lipid A pretreatment suppresses sepsis- and LPS-induced proinflammatory cytokine production in the medullary thick ascending limb. Bruns A. Watts, et al. Am J Physiol Renal Physiol. 2020 Jul 1;319(1):F8-F18. PMC7468828, F7
Automatic matches of the figure's words to Homo sapiens gene names (unchecked): TLR4, MYD88, IRAK1, TNF, TOLLIP

Caption: Model of signaling mechanisms mediating the protective effects of monophosphoryl lipid A (MPLA) on the medullary thick ascending limb (MTAL) during sepsis. Sepsis and LPS stimulate the myeloid differentiation factor 88 (MyD88)-IL-1 receptor-associated kinase 1 (IRAK-1)-ERK signaling pathway. This pathway diverges to mediate both inhibition of MTAL absorption (, , ) and stimulation of TNF-α production. Pretreatment with MPLA prevents both effects by activating a phosphatidylinositol 3-kinase (PI3K) pathway that inhibits MyD88-dependent ERK activation (see text for details). Arrows do not necessarily imply direct relationships; regulatory steps may involve additional signaling components. TLR4, Toll-like receptor 4; TRIF, Toll/IL-1 receptor domain-containing adaptor-inducing interferon-β.
